Organism: Methanococcus maripaludis (strain C5 / ATCC BAA-1333)

Sub-pathway: AMP from IMP
Step 1 of 2: Adenylosuccinate synthetase, gene purA (MmarC5_0146), UniProt A4FW92, EC 6.3.4.4
  IMP + L-aspartate + GTP = N(6)-(1,2-dicarboxyethyl)-AMP + GDP + phosphate + 2 H(+) [RHEA:15753]
  Cofactors: Mg(2+)
  Location: Cytoplasm
  Evidence for the pathway: by sequence model

Pathway: AMP biosynthesis via de novo pathway (purine metabolism) in Methanococcus maripaludis (strain C5 / ATCC BAA-1333).
